# hsa-miR-4685-3p

Organism: Homo sapiens
Source: DIANA-TarBase

Experimentally supported targets (8):
ALDH3A2, CILP2, PPP1R12C, REEP5, TPCN2, TRIM23, WIPF1, ZFP36
